MNXR99176: Fatty-acid--CoA ligase

Reaction: linoelaidic acid (MNXM1108070) + ATP (MNXM3) + CoA (MNXM727276) = diphosphate (MNXM11) + H(+) (MNXM1) + AMP (MNXM728294) + (9Z,12Z)-octadecadienoyl-CoA (MNXM735506)
Mass and charge balanced.
Compounds:
- linoelaidic acid (MNXM1108070; chebi:75108), C18H32O2, charge 0, SMILES CCCCC/C=C/C/C=C/CCCCCCCC(=O)O
- ATP (MNXM3; chebi:30616), C10H12N5O13P3, charge -4, SMILES NC1=NC=NC2=C1N=CN2[C@@H]1O[C@H](COP(=O)([O-])OP(=O)([O-])OP(=O)([O-])[O-])[C@@H](O)[C@H]1O
- CoA (MNXM727276; chebi:57287), C21H32N7O16P3S, charge -4, SMILES CC(C)(COP(=O)([O-])OP(=O)([O-])OC[C@H]1O[C@@H](N2C=NC3=C2N=CN=C3N)[C@H](O)[C@@H]1OP(=O)([O-])[O-])[C@@H](O)C(=O)NCCC(=O)NCCS
- diphosphate (MNXM11; chebi:33019), HO7P2, charge -3, SMILES [H]OP(=O)([O-])OP(=O)([O-])[O-]
- H(+) (MNXM1; mnx:PROTON), H, charge 1, SMILES [H+]
- AMP (MNXM728294; chebi:456215), C10H12N5O7P, charge -2, SMILES NC1=NC=NC2=C1N=CN2[C@@H]1O[C@H](COP(=O)([O-])[O-])[C@@H](O)[C@H]1O
- (9Z,12Z)-octadecadienoyl-CoA (MNXM735506; chebi:57383), C39H62N7O17P3S, charge -4, SMILES CCCCC/C=C\C/C=C\CCCCCCCC(=O)SCCNC(=O)CCNC(=O)[C@H](O)C(C)(C)COP(=O)([O-])OP(=O)([O-])OC[C@H]1O[C@@H](N2C=NC3=C2N=CN=C3N)[C@H](O)[C@@H]1OP(=O)([O-])[O-]

The same reaction in each source database:
- BiGG FACOAL1822 (Fatty-acid--CoA ligase): AMP C10H12N5O7P + Diphosphate + Linoelaidyl coenzyme A = ATP C10H12N5O13P3 + Coenzyme A + Linoelaidic acid (all trans C18:2)
- BiGG HMR_2964 (Long-Chain-Fatty-Acid Coenzyme A Ligase): AMP C10H12N5O7P + Diphosphate + Linoelaidyl coenzyme A = Coenzyme A + ATP C10H12N5O13P3 + Linoelaidic acid (all trans C18:2)
